thioxanthone
Homo sapiens, Comparative Toxicogenomics Database, MeSH C484911

Thioxanthone analog results in increased expression of mRNA:
- CYP19A1 (PMID 23208609)
